# OXSM
Organism: Homo sapiens

Complexes listed under this subunit:
- OXSM x2 [PDB; PDB:2iwz, PDB:2iwy]